Organism: Buchnera aphidicola subsp. Baizongia pistaciae (strain Bp)

Sub-pathway: carbamoyl phosphate from bicarbonate
Step 1 of 1: Carbamoyl phosphate synthase small chain, gene carA (bbp_135), UniProt P59576, EC 6.3.5.5
  hydrogencarbonate + L-glutamine + 2 ATP + H2O = carbamoyl phosphate + L-glutamate + 2 ADP + phosphate + 2 H(+) [RHEA:18633]
  L-glutamine + H2O = L-glutamate + NH4(+) [RHEA:15889]
  Function: Small subunit of the glutamine-dependent carbamoyl phosphate synthetase (CPSase). CPSase catalyzes the formation of carbamoyl phosphate from the ammonia moiety of glutamine, carbonate, and phosphate donated by ATP, constituting the first step of 2 biosynthetic pathways, one leading to arginine and/or urea and the other to pyrimidine nucleotides. The small subunit (glutamine amidotransferase) binds and cleaves glutamine to supply the large subunit with the substrate ammonia.
  Evidence for the pathway: by sequence model
Step 1 of 1: Carbamoyl phosphate synthase large chain, gene carB (bbp_134), UniProt P59448, EC 6.3.4.16, 6.3.5.5
  hydrogencarbonate + L-glutamine + 2 ATP + H2O = carbamoyl phosphate + L-glutamate + 2 ADP + phosphate + 2 H(+) [RHEA:18633]
  hydrogencarbonate + NH4(+) + 2 ATP = carbamoyl phosphate + 2 ADP + phosphate + 2 H(+) [RHEA:18029]
  Cofactors: Mg(2+), Mn(2+)
  Function: Large subunit of the glutamine-dependent carbamoyl phosphate synthetase (CPSase). CPSase catalyzes the formation of carbamoyl phosphate from the ammonia moiety of glutamine, carbonate, and phosphate donated by ATP, constituting the first step of 2 biosynthetic pathways, one leading to arginine and/or urea and the other to pyrimidine nucleotides. The large subunit (synthetase) binds the substrates ammonia (free or transferred from glutamine from the small subunit), hydrogencarbonate and ATP and carries out an ATP-coupled ligase reaction, activating hydrogencarbonate by forming carboxy phosphate which reacts with ammonia to form carbamoyl phosphate.
  Evidence for the pathway: by sequence model

Sub-pathway: L-arginine from L-ornithine and carbamoyl phosphate
Step 1 of 3: Ornithine carbamoyltransferase, gene argI (bbp_333), UniProt Q89AG1, EC 2.1.3.3
  carbamoyl phosphate + L-ornithine = L-citrulline + phosphate + H(+) [RHEA:19513]
  Location: Cytoplasm
  Function: Reversibly catalyzes the transfer of the carbamoyl group from carbamoyl phosphate (CP) to the N(epsilon) atom of ornithine (ORN) to produce L-citrulline.
  Evidence for the pathway: by sequence model
Step 2 of 3: Argininosuccinate synthase, gene argG (bbp_048), UniProt P59412, EC 6.3.4.5
  L-citrulline + L-aspartate + ATP = 2-(N(omega)-L-arginino)succinate + AMP + diphosphate + H(+) [RHEA:10932]
  Location: Cytoplasm
  Evidence for the pathway: by sequence model
Step 3 of 3: Argininosuccinate lyase, gene argH (bbp_049), UniProt P59614, EC 4.3.2.1
  2-(N(omega)-L-arginino)succinate = fumarate + L-arginine [RHEA:24020]
  Location: Cytoplasm
  Evidence for the pathway: by sequence model

Pathway: L-arginine biosynthesis (amino-acid biosynthesis) in Buchnera aphidicola subsp. Baizongia pistaciae (strain Bp).
